# PEX6
Organism: Homo sapiens

Complexes listed under this subunit:
Pex26-Pex6-Pex1 complex: PEX1 x3, PEX6 x3, PEX26 [CORUM, Compleat, ComplexPortal; PMID 14755292, 16854980, 12717447, 35805150]